Type: protein
Organism: Homo sapiens

Curated causal relations that act on it:
1. MAPK3 (Mitogen-activated protein kinase 3) down-regulates [this protein] by phosphorylation at Thr11 (SEAETPStPGEFESK).
  Evidence (PMID 20920535; Homo sapiens, neuron, brain): The phosphorylation of [this protein] allows interaction with pin1, which then promotes degradation of the sulfotransferase.

Regulated entity: SULT4A1
Identifier: Q9BR01
Protein name: Sulfotransferase 4A1